Relations of Homo sapiens cis-beta-D-Glucosyl-2-hydroxycinnamate in Recon X, through Pathway Commons
These relations were computed from reaction records, so a cited paper may support only one of the underlying steps.

cis-beta-D-Glucosyl-2-hydroxycinnamate is used to produce D-glucopyranose [PMID 6796580]; cis-2-coumarate [PMID 6796580].